grna (ZFIN:ZDB-GENE-030131-8434)
Organism: Danio rerio
Type: Gene Ontology causal activity model

Annotated activities:
- grna acts causally upstream of or within axon extension [mutant phenotype: PMID 20967127]
- grna acts causally upstream of or within skeletal muscle acetylcholine-gated channel clustering [mutant phenotype: PMID 28358904]
- grna acts causally upstream of or within liver development [mutant phenotype: PMID 20961855]